Curated chemical-gene interactions, Comparative Toxicogenomics Database
Organism: Mus musculus

The compound results in decreased activity of protein:
- Areg (PMID 15706222)
- Egfr (PMID 12794006)

Interactions in context:
- the compound inhibits the reaction [Acrolein results in increased expression of ALOX5 protein] (PMID 20153347)
- the compound inhibits the reaction [Ammonia results in increased expression of ATP1A2 mRNA] (PMID 20447429)
- the compound inhibits the reaction [Ammonia results in increased expression of ATP1A2 protein] (PMID 20447429)
- the compound inhibits the reaction [NRG1 protein inhibits the reaction [Diethylhexyl Phthalate results in increased expression of BAX mRNA]] (PMID 35716406)
- the compound inhibits the reaction [NRG1 protein inhibits the reaction [Diethylhexyl Phthalate results in increased expression of BAX protein]] (PMID 35716406)
- the compound inhibits the reaction [NRG1 protein inhibits the reaction [Diethylhexyl Phthalate results in decreased expression of BCL2 mRNA]] (PMID 35716406)
- the compound inhibits the reaction [NRG1 protein inhibits the reaction [Diethylhexyl Phthalate results in decreased expression of BCL2 protein]] (PMID 35716406)
- [the compound results in decreased activity of EGFR protein] which results in decreased expression of BIRC5 protein (PMID 21268125)
- the compound inhibits the reaction [NRG1 protein inhibits the reaction [Diethylhexyl Phthalate results in increased expression of CASP3 mRNA]] (PMID 35716406)
- the compound inhibits the reaction [[Fulvestrant co-treated with bisphenol A] results in decreased expression of CCND1 mRNA] (PMID 28446726)
- the compound inhibits the reaction [Asbestos, Crocidolite results in increased phosphorylation of CREB1 protein] (PMID 17322281)
- the compound inhibits the reaction [Colforsin results in increased phosphorylation of CREB1 protein] (PMID 17322281)
- the compound inhibits the reaction [Doxorubicin results in increased expression of EDN1 mRNA] (PMID 17974986)
- the compound inhibits the reaction [EGF protein results in increased phosphorylation of MAPK7 protein] (PMID 14737115)
- the compound inhibits the reaction [Arsenic affects the localization of EGFR protein] (PMID 32159786)
- the compound inhibits the reaction [evodiamine results in increased phosphorylation of EGFR protein] (PMID 19854188)
- the compound inhibits the reaction [Fluoxetine results in increased phosphorylation of EGFR protein] (PMID 18758753)
- the compound inhibits the reaction [LHB protein results in increased phosphorylation of and results in increased activity of EGFR protein] (PMID 21220312)
- the compound inhibits the reaction [Sodium Chloride results in increased phosphorylation of EGFR protein] (PMID 21568938)
- the compound inhibits the reaction [[Tetradecanoylphorbol Acetate co-treated with Capsaicin] results in increased phosphorylation of EGFR protein] (PMID 20660715)
- [[the compound results in decreased activity of EGFR protein] co-treated with [SU 6656 results in decreased activity of SRC protein]] inhibits the reaction [Cadmium Chloride results in increased phosphorylation of and results in increased activity of STAT3 protein] (PMID 23376140)
- [the compound results in decreased activity of EGFR protein] inhibits the reaction [Cadmium Chloride results in increased expression of MT2 protein] (PMID 23376140)
- [the compound results in decreased activity of EGFR protein] inhibits the reaction [Cadmium Chloride results in increased phosphorylation of and results in increased activity of MAPK1 protein] (PMID 23376140)
- [the compound results in decreased activity of EGFR protein] inhibits the reaction [Cadmium Chloride results in increased phosphorylation of and results in increased activity of MAPK3 protein] (PMID 23376140)
- [the compound results in decreased activity of EGFR protein] which results in decreased phosphorylation of STAT3 protein (PMID 21268125)
- [the compound results in decreased activity of EGFR protein] which results in decreased susceptibility to butaprost (PMID 21268125)
- the compound results in decreased phosphorylation of and results in decreased activity of EGFR protein (PMID 21268125)
- the compound inhibits the reaction [NRG1 protein inhibits the reaction [Diethylhexyl Phthalate results in decreased expression of ERBB2 mRNA]] (PMID 35716406)
- the compound inhibits the reaction [NRG1 protein inhibits the reaction [Diethylhexyl Phthalate results in decreased expression of ERBB4 mRNA]] (PMID 35716406)
- the compound inhibits the reaction [bisphenol A results in increased phosphorylation of ESR1 protein] (PMID 21813366)
- the compound inhibits the reaction [1-(4-(6-bromobenzo(1,3)dioxol-5-yl)-3a,4,5,9b-tetrahydro-3H-cyclopenta(c)quinolin-8-yl)ethanone results in increased expression of FOS mRNA] (PMID 21813366)
- the compound inhibits the reaction [4,4',4''-(4-propyl-((1)H)-pyrazole-1,3,5-triyl) tris-phenol results in increased expression of FOS mRNA] (PMID 21813366)
- the compound inhibits the reaction [Asbestos, Crocidolite results in increased expression of FOS mRNA] (PMID 12154012)
- the compound inhibits the reaction [bisphenol A promotes the reaction [FOS protein binds to GPER1 promoter]] (PMID 23274518)
- the compound inhibits the reaction [bisphenol A results in increased expression of FOS mRNA] (PMID 21813366)
- the compound inhibits the reaction [Estradiol results in increased expression of FOS mRNA] (PMID 21813366)
- the compound inhibits the reaction [Fluoxetine results in increased expression of FOS mRNA] (PMID 18758753)
- the compound inhibits the reaction [[Fulvestrant co-treated with bisphenol A] results in increased expression of FOS mRNA] (PMID 28446726)
- the compound inhibits the reaction [Fluoxetine results in increased expression of FOSB mRNA] (PMID 18758753)
- the compound inhibits the reaction [Fluoxetine results in increased expression of FOSB protein] (PMID 18758753)
- the compound inhibits the reaction [bisphenol A results in increased expression of GPER1 mRNA] (PMID 23274518)
- the compound inhibits the reaction [bisphenol A results in increased expression of GPER1 protein] (PMID 23274518)
- the compound inhibits the reaction [[Fluoxetine results in increased activity of HTR2B protein] which results in increased phosphorylation of MAPK1 protein] (PMID 18758753)
- the compound inhibits the reaction [[Fluoxetine results in increased activity of HTR2B protein] which results in increased phosphorylation of MAPK3 protein] (PMID 18758753)
- the compound inhibits the reaction [Asbestos, Crocidolite results in increased expression of JUN mRNA] (PMID 12154012)
- the compound inhibits the reaction [LHB protein results in increased phosphorylation of and results in increased activity of MAPK1 protein] (PMID 21220312)
- the compound inhibits the reaction [LHB protein results in increased phosphorylation of and results in increased activity of MAPK3 protein] (PMID 21220312)
- the compound inhibits the reaction [Acrolein results in increased phosphorylation of MAPK1 protein] (PMID 20153347)
- the compound inhibits the reaction [Asbestos, Crocidolite results in increased phosphorylation of MAPK1 protein] (PMID 14737115)
- the compound inhibits the reaction [bisphenol A results in increased phosphorylation of MAPK1 protein] (PMID 28446726)
- the compound inhibits the reaction [evodiamine results in increased phosphorylation of MAPK1 protein] (PMID 19854188)
- the compound inhibits the reaction [Homocysteine results in increased phosphorylation of MAPK1 protein] (PMID 19850060)
- the compound inhibits the reaction [Hydrogen Peroxide results in increased phosphorylation of MAPK1 protein] (PMID 14737115)
- the compound inhibits the reaction [Phenylephrine results in increased phosphorylation of and results in increased activity of MAPK1 protein] (PMID 18360054)
- the compound inhibits the reaction [[Tetradecanoylphorbol Acetate co-treated with Capsaicin] results in increased phosphorylation of MAPK1 protein] (PMID 20660715)
- the compound inhibits the reaction [Acrolein results in increased phosphorylation of MAPK3 protein] (PMID 20153347)
- the compound inhibits the reaction [Asbestos, Crocidolite results in increased phosphorylation of MAPK3 protein] (PMID 14737115)
- the compound inhibits the reaction [bisphenol A results in increased phosphorylation of MAPK3 protein] (PMID 28446726)
- the compound inhibits the reaction [evodiamine results in increased phosphorylation of MAPK3 protein] (PMID 19854188)
- the compound inhibits the reaction [Homocysteine results in increased phosphorylation of MAPK3 protein] (PMID 19850060)
- the compound inhibits the reaction [Hydrogen Peroxide results in increased phosphorylation of MAPK3 protein] (PMID 14737115)
- the compound inhibits the reaction [Phenylephrine results in increased phosphorylation of and results in increased activity of MAPK3 protein] (PMID 18360054)
- the compound inhibits the reaction [[Tetradecanoylphorbol Acetate co-treated with Capsaicin] results in increased phosphorylation of MAPK3 protein] (PMID 20660715)
- the compound inhibits the reaction [Asbestos, Serpentine results in increased expression of MMP13 mRNA] (PMID 16571779)
- the compound inhibits the reaction [NRG1 protein inhibits the reaction [Diethylhexyl Phthalate results in decreased expression of PIK3R1 mRNA]] (PMID 35716406)
- the compound inhibits the reaction [Fluoxetine results in increased expression of PLA2G4A mRNA] (PMID 19662385)
- the compound inhibits the reaction [Fluoxetine results in increased expression of PLA2G4A protein] (PMID 19662385)
- the compound inhibits the reaction [evodiamine results in increased phosphorylation of PRKCA protein] (PMID 19854188)
- the compound inhibits the reaction [TRPV1 gene mutant form promotes the reaction [[Tetradecanoylphorbol Acetate co-treated with Capsaicin] results in increased expression of PTGS2 protein]] (PMID 20660715)

Effects on cell and tissue processes:
- the compound inhibits the reaction [[bisphenol A co-treated with Fulvestrant] results in decreased cell population proliferation], in Spermatocytes, Cell Line (PMID 28446726)
- the compound inhibits the reaction [[bisphenol A co-treated with Fulvestrant] results in increased cellular response to DNA damage stimulus], in Spermatocytes, Cell Line (PMID 28446726)
- the compound inhibits the reaction [Arsenic results in decreased myoblast differentiation], in Myoblasts, Cell Line (PMID 32159786)
- [the compound co-treated with bisphenol A] results in increased negative regulation of cell population proliferation, in Spermatocytes, Cell Line (PMID 30196065)
- [the compound co-treated with bisphenol S] results in increased negative regulation of cell population proliferation, in Spermatocytes, Cell Line (PMID 30196065)
- [the compound co-treated with Estradiol] results in increased negative regulation of cell population proliferation, in Spermatocytes, Cell Line (PMID 30196065)
- the compound inhibits the reaction [NRG1 protein inhibits the reaction [Diethylhexyl Phthalate results in increased positive regulation of apoptotic process]], in Heart, Myocytes, Cardiac (PMID 35716406)
- [the compound co-treated with U 0126 co-treated with bisphenol S] results in increased positive regulation of cell population proliferation, in Spermatocytes, Cell Line (PMID 30196065)
- the compound inhibits the reaction [Arsenic results in increased positive regulation of reactive oxygen species biosynthetic process], in Myoblasts, Cell Line, Mitochondria (PMID 32159786)
- the compound inhibits the reaction [Arsenic affects regulation of mitochondrial membrane potential], in Myoblasts, Cell Line, Mitochondria (PMID 32159786)
- the compound inhibits the reaction [Arsenic results in increased regulation of mitotic cell cycle], in Myoblasts, Cell Line (PMID 32159786)

Compound: RTKI cpd (MeSH C101044)
